Reaction: a [histone H3]-L-lysine-4 (MNXM1089746) + 2 formaldehyde (MNXM1364673) + 2 a reduced two electron carrier (MNXM36) = a [histone H3]-N6,N6-dimethyl-L-lysine-4 (MNXM1089748) + 2 Acceptor (MNXM8975) + 2 H2O (WATER)
Not balanced or not checked.
Compounds:
- a [histone H3]-L-lysine-4 (MNXM1089746; metacycM:Histone-H3-K4), C6H13N2O*2, charge 1, SMILES [*]N[C@@H](CCCC[NH3+])C([*])=O
- formaldehyde (MNXM1364673; chebi:16842), CH2O, charge 0, SMILES [H]C([H])=O
- a reduced two electron carrier (MNXM36; metacycM:Donor-H2), H4*, charge 0, SMILES [H][*]([H])([H])[H]
- a [histone H3]-N6,N6-dimethyl-L-lysine-4 (MNXM1089748; metacycM:Histone-H3-K4m2), C8H17N2O*2, charge 1, SMILES [*]N[C@@H](CCCC[NH+](C)C)C([*])=O
- Acceptor (MNXM8975; keggC:C00028)
- H2O (WATER; mnx:WATER), H2O, charge 0, SMILES [H]O[H]

The same reaction in each source database:
- MetaCyc: a [histone H3]-N6,N6-dimethyl-L-lysine-4 + 2 H2O + 2 an oxidized electron carrier => a [histone H3]-L-lysine-4 + 2 formaldehyde + 2 a reduced two electron carrier

Names: [histone-H3]-N(6),N(6)-dimethyl-L-lysine(4) FAD-dependent demethylase
EC numbers: 1.14.99.66 ([histone-H3]-N(6),N(6)-dimethyl-L-lysine(4) FAD-dependent demethylase)
Source identifiers: MetaCyc RXN-20644
MetaNetX MNXR164988
